DGAT2L6, diacylglycerol O-acyltransferase 2-like 6 (Homo sapiens)

Lipid-related gene in the LIPID MAPS Proteome Database (LMP006682). Gene ID 347516. UniProt Q6ZPD8.

Synonyms: DC3
Alternate names: diacylglycerol O-acyltransferase 2-like protein 6; hDC3; diacylglycerol O-acyltransferase 2 like 6; diacylglycerol O-acyltransferase candidate 3
Map Location: Xq13.1
EC Number: 2.3.1.-
Function: Probable acyltransferase uses fatty acyl-CoA as substrate (By similarity). Has no wax synthase activity to produce wax esters.
Similarity: Belongs to the diacylglycerol acyltransferase family.
Subcellular Location: Endoplasmic reticulum membrane; Multi-pass membrane protein.
Tissue Specificity: Expressed in all tissues tested except pancreas.
GO function: transferase activity, transferring acyl groups other than amino-acyl groups (IEA)
GO process: lipid metabolic process (IEA)
GO component: endoplasmic reticulum (IEA); integral component of membrane (IEA)
Domains: Diacylglycerol acyltransferase